MNXR190311: reaction in the MetaNetX namespace

Reaction: AH2 + all-trans-phytofluene = 15-cis-phytoene + A
Not balanced or not checked.
Compounds:
- AH2 (MNXM1105763; chebi:17499), H4*, charge 0, SMILES [H][*]([H])([H])[H]
- all-trans-phytofluene (MNXM1364456; chebi:28129), C40H62, charge 0, SMILES CC(C)=CCC/C(C)=C/CC/C(C)=C/C=C/C(C)=C/C=C/C=C(\C)CC/C=C(\C)CC/C=C(\C)CCC=C(C)C
- 15-cis-phytoene (MNXM1370262; chebi:27787), C40H64, charge 0, SMILES CC(C)=CCC/C(C)=C/CC/C(C)=C/CC/C(C)=C/C=C\C=C(/C)CC/C=C(\C)CC/C=C(\C)CCC=C(C)C
- A (MNXM35; chebi:13193), H4*, charge 0, SMILES [H][*]([H])([H])[H]

The same reaction in each source database:
- Rhea 30603: 15-cis-phytoene + A = all-trans-phytofluene + AH2
